# Pergolide (INN)
KEGG drug D08339
Also called: Permax (TN)

Properties
- Formula: C19H26N2S
- Exact mass: 314.1817
- Mol weight: 314.49

Efficacy
- Antiparkinsonian, Dopamine receptor agonist

Targets
- DRD1
- DRD2

Pathways of the targets
- Neuroactive ligand-receptor interaction (hsa04080)
- Dopaminergic synapse (hsa04728)
- Parkinson disease (hsa05012)

Class
- Neuropsychiatric agent
- DG01472  Dopamine agonist
- DG01964  Ergot alkaloid
- DG01967  Antiparkinson agent

Classification
- Anatomical Therapeutic Chemical (ATC) classification > N NERVOUS SYSTEM > N04 ANTI-PARKINSON DRUGS > N04B DOPAMINERGIC AGENTS > N04BC Dopamine agonists > N04BC02 Pergolide
- Drug groups > Neuropsychiatric agent > DG01472  Dopamine agonist > DG00861  Pergolide
- Drug groups > Neuropsychiatric agent > DG01964  Ergot alkaloid > DG00861  Pergolide
- Drug groups > Neuropsychiatric agent > DG01967  Antiparkinson agent > DG00861  Pergolide
- Target-based classification of drugs > G Protein-coupled receptors > Rhodopsin family > Dopamine > DRD1
- Target-based classification of drugs > G Protein-coupled receptors > Rhodopsin family > Dopamine > DRD2

Comment
- Ergot alkaloid derivative
- Same as: C07425
- ATC code: N04BC02
- Chemical structure group: DG00861
- Product (DG00861): D00502<JP>

Cross-references
- CAS: 66104-22-1
- PubChem: 96025026
- LigandBox: D08339
- NIKKAJI: J19.083G
